Reaction: O2 + Reduced FMN + 3-Hydroxybiphenyl <-> H2O + Riboflavin-5-phosphate + Biphenyl-2,3-diol (SABIO-RK)

Mycobacterium tuberculosis: 3-hydroxy-9,10-secoandrosta-1,3,5(10)-triene-9,17-dione monooxygenase (EC 1.14.14.12), hsaA (P9WJA1), hsaB (P9WND9). Source: A flavin-dependent monooxygenase from Mycobacterium tuberculosis involved in cholesterol catabolism (PMID 20448045).
  - O2 + Reduced FMN + 3-Hydroxybiphenyl => H2O + Riboflavin-5-phosphate + Biphenyl-2,3-diol